1,25-dihydroxyvitamin D(3) 24-hydroxylase, mitochondrial (gene CYP24A1, UniProt Q09128, HMDBP12699); also called 24-OHase, Vitamin D(3) 24-hydroxylase, Cytochrome P450 24A1, Cytochrome P450-CC24

Organism: Rattus norvegicus
EC: 1.14.15.16
Specific function: A cytochrome P450 monooxygenase with a key role in vitamin D catabolism and calcium homeostasis. Via C24-oxidation pathway, catalyzes the inactivation of both the vitamin D precursor calcidiol (25-hydroxyvitamin D(3)) and the active hormone calcitriol (1-alpha,25-dihydroxyvitamin D(3)) (PubMed:2026586, PubMed:16617161, PubMed:10231362). With initial hydroxylation at C-24 (via C24-oxidation pathway), performs a sequential 6-step oxidation of calcitriol leading to the formation of the biliary metabolite calcitroic acid (PubMed:10231362, PubMed:16617161). Hydroxylates at C-24 or C-25 other vitamin D active metabolites, such as CYP11A1-derived secosteroids 20S-hydroxycholecalciferol and 20S,23-dihydroxycholecalciferol (PubMed:25727742). Mechanistically, uses molecular oxygen inserting one oxygen atom into a substrate, and reducing the second into a water molecule, with two electrons provided by NADPH via FDXR/adrenodoxin reductase and FDX1/adrenodoxin (PubMed:2026586).
Domains: p450 (PF00067)

Reactions
reaction R09515 (experimental data)
reaction R09516 (experimental data)

Pathways
MicroRNAs in cancer (map05206); Parathyroid hormone synthesis, secretion and action (map04928); Steroid biosynthesis (map00100)

Gene Ontology
Biological process: osteoblast differentiation; vitamin D catabolic process; response to vitamin D; fatty acid omega-oxidation; vitamin D metabolic process
Cellular component: nucleoplasm; mitochondrion
Molecular function: vitamin D 25-hydroxylase activity; 25-hydroxycholecalciferol-23-hydroxylase activity; 1-alpha,25-dihydroxyvitamin D3 23-hydroxylase activity; iron ion binding; vitamin D 24-hydroxylase activity; heme binding; 25-hydroxycholecalciferol-24-hydroxylase activity; 1-alpha,25-dihydroxyvitamin D3 24-hydroxylase activity

References
PMID 15489334, PMID 15574355, PMID 1991512, PMID 8418863, PMID 8036172, PMID 2026586, PMID 10231362, PMID 25727742, PMID 19961857